Organism: Bacillus subtilis subsp. subtilis str. 168
Source: Abasy Atlas

Repressed targets (2):
- BSU26055, skin region; type I toxin: weak evidence
- BSU_misc_RNA_81, miscRNA: weak evidence

Regulon: BSU_misc_RNA_92 regulon
Regulator gene: miscRNA
